Trafficking of AMPA receptors

Organism: Homo sapiens
Source: Reactome R-HSA-399719

Repetitive presynaptic activity causes long lasting changes in the postsynaptic transmission by changing the type and the number of AMPA receptors. These changes are brought about by trafficking mechanisms that are mainly controlled by activity dependent phosphorylation/desphosphorylation of the GluR1/GluR2 subunits.
PMID: 19217372

Parent pathway: Glutamate binding, activation of AMPA receptors and synaptic plasticity
Contains the pathways:
- Trafficking of GluR2-containing AMPA receptors

Steps:

Step 1: Trafficking of GluR1-containing AMPA receptors
Inputs: TARP-PSD95-Mdm2 [endocytic vesicle membrane] + EPB41L1 [cytosol] + DLG1 [cytosol] + Ca permeable AMPA receptors [endocytic vesicle membrane] + ATP [cytosol] + AKAP5 [cytosol] + MYO6 [cytosol]
Outputs: Ca permeable AMPA receptors [plasma membrane] + ADP [cytosol] + MYO6 [plasma membrane] + Pi [cytosol] + AKAP5 [plasma membrane] + DLG1 [plasma membrane] + EPB41L1 [plasma membrane] + TARP-PSD95-Mdm2 [plasma membrane]
Catalyst: CaMKII [endocytic vesicle membrane], calcium/calmodulin-dependent protein kinase activity (EC 2.7.11.17)
GluR1-containing AMPA receptors are delivered to the synapses in an activity dependent manner. GluR1 trafficking is controlled by protein- protein interactions with 4.1N/G protein, SAP97 and by intricate regulation of phosphorylation of GluR1 at several phosphorylation sites in the C tail. GluR1 has four phosphorylation sites; serine 818 (S818) is phosphorylated by PKC, necessary for LTP, serine 831 (S831) is phosphorylated by CaMKII and increases the delivery of receptors to the synapse and also increases their single channel conductance, Threonine (T840) is implicated in LTP and serine 845 (S845) phosphorylated by PKA regulates open channel probability and also by cGKII, a cyclic GMP activated kinase, that increases the surface expression of GluR1. GluR1 insertion into synapse by CaMKII may induce LTP. CaMKII is a Ca/calmodulin dependent kinase that is activated upon increases in the Ca ion concentration during postsynaptic activity through NMDA receptors. The increase in GluR1-containing AMPA receptor population at the synapse results in enhancement of excitatory post synaptic potential (EPSC) which forms the basis of Long term potentiation (LTP). LTP is one form of synaptic plasticity that is involved in memory and learning. The increase in the GluR1 containing AMPA receptors and their activity leads to rise in intracellular Ca which induces signaling pathways that in turn promote switch in the type of AMPA receptors (Ca impermeable) thereby limiting the Ca increase and preventing cell death.
Where:
  TARP-PSD95-Mdm2 = complex of DLG4, Gamma subunit of VGCC (Stargazin), MDM2
  Gamma subunit of VGCC (Stargazin) = any of CACNG2, CACNG3, CACNG4, CACNG8
  Ca permeable AMPA receptors = any of AMPA receptors containing GluR1 (heteromers), AMPA receptors containing GluR1 (homomers)
  AMPA receptors containing GluR1 (heteromers) = complex of 2 GluR3,GluR4, 2 GRIA1
  GluR3,GluR4 = any of GRIA3, GRIA4
  AMPA receptors containing GluR1 (homomers) = complex of 4 GRIA1
  CaMKII = complex of 4 CaMKII subunits delta/gamma, 8 CaMKII subunits alpha/beta
  CaMKII subunits delta/gamma = any of p-T287-CAMK2G, p-T287-CAMK2D
  p-T287-CAMK2G: with O-phospho-L-threonine at 287
  p-T287-CAMK2D: with O-phospho-L-threonine at 287
  CaMKII subunits alpha/beta = any of p-T286-CAMK2A, p-T287-CAMK2B
  p-T286-CAMK2A: with O-phospho-L-threonine at 286
  p-T287-CAMK2B: with O-phospho-L-threonine at 287
PMID: 18311135
Leads on, in another pathway, to: Activation of Ca permeable AMPA receptors (in Activation of AMPA receptors); Ca permeable AMPA receptor ligand binding (in Activation of AMPA receptors)

Genes (sub-pathways included) (31): AKAP5, AP2A1, AP2A2, AP2B1, AP2M1, AP2S1, CACNG2, CACNG3, CACNG4, CACNG8, CAMK2A, CAMK2B, CAMK2D, CAMK2G, DLG1, DLG4, EPB41L1, GRIA1, GRIA2, GRIA3, GRIA4, GRIP1, GRIP2, MDM2, MYO6, NSF, PICK1, PRKCA, PRKCB, PRKCG, TSPAN7